Ortholog: delilah
KEGG ortholog K09104
Symbol: TX

## Functional classification
  KEGG Orthology (KO) > Brite Hierarchies > Protein families: genetic information processing > Transcription factors
  Transcription factors > Eukaryotic type > Basic helix-loop-helix (bHLH) > HLH domain only

## Genes in model organisms
  Drosophila melanogaster (fruit fly): tx

## References
  Armand P et al. A novel basic helix-loop-helix protein is expressed in muscle attachment sites of the Drosophila epidermis. Mol Cell Biol 14:4145-54 (1994) PMID:8196652
